MNXR158411: Methylsterol Monooxygenase

Reaction: 4'-Formyl-4'-Methyl-5'-Cholesta-8,24-Dien-3'-Ol + NADP(+) + 2 H2O = 4'-Hydroxymethyl-4'-Methyl-5'-Cholesta-8,24-Dien-3'-Ol + O2 + NADPH
Not balanced or not checked.

The same reaction in each source database:
- BiGG HMR_1493 (Methylsterol Monooxygenase): 2 H2O H2O + Nicotinamide adenine dinucleotide phosphate + 4'-Formyl-4'-Methyl-5'-Cholesta-8,24-Dien-3'-Ol = H+ + Nicotinamide adenine dinucleotide phosphate - reduced + O2 O2 + 4'-Hydroxymethyl-4'-Methyl-5'-Cholesta-8,24-Dien-3'-Ol
